MNXR112544: R09104

Reaction: 4,4'-Dihydroxybenzophenone (MNXM10142) = 4-Hydroxyphenyl-4-hydroxybenzoate (MNXM10203)
Not balanced or not checked.
Compounds:
- 4,4'-Dihydroxybenzophenone (MNXM10142; chebi:34365), C13H10O3, charge 0, SMILES O=C(C1=CC=C(O)C=C1)C1=CC=C(O)C=C1
- 4-Hydroxyphenyl-4-hydroxybenzoate (MNXM10203; chebi:81593), C13H10O4, charge 0, SMILES O=C(OC1=CC=C(O)C=C1)C1=CC=C(O)C=C1
EC numbers: 1.14.-.-

The same reaction in each source database:
- KEGG R09104: 4,4'-Dihydroxybenzophenone <=> 4-Hydroxyphenyl-4-hydroxybenzoate
- ModelSEED rxn15969 (R09104): 4,4'-Dihydroxybenzophenone = 4-Hydroxyphenyl-4-hydroxybenzoate
